Proposed mechanism for E
Enterococcus faecalis-induced bystander effect causes epigenetic alterations leading to aberrant TGF-β signaling and epithelial-mesenchymal transition. Lili Xu, et al. Cell Commun Signal. 2026;24(NA). PMC12997996, F11

Proposed mechanism for E. faecalis-induced histone H3 acetylation, TGF-β signaling, and EMT in intestinal epithelium. E. faecalis infection activates the Alox12 pathway in macrophages, leading to the production of 12-HETE, which induces pan-chromatin histone acetylation through a microbiota-induced bystander effect (MIBE). Alterations in histone H3 acetylation result in chromatin conformation changes and the activation of TGF-β signaling, ultimately promoting EMT and colorectal carcinogenesis

Candidate Homo sapiens genes, from OCR of the figure and alias matching: ALOX12, ACVR1B, FST, NOG, ID2, BMP8B, LEFTY2, SMAD4, CDH1
